SBML model, repository sybila/biodivine-boolean-models: Regan2022 - Mechanosensitive EMT model with autocrine TGFbeta signaling (part 1 of 3)

Publication: PMID 36968076

This model is an expansion of the Regan2022 - Mechanosensitive EMT model (MODEL2208050001); it includes a TGFβ signaling module and autocrine signaling in mesenchymal cells. The expanded 150-node (630 link) modular model undergoes EMT triggered by biomechanical and growth signaling crosstalk, or by TGFβ. As its predecessor, this model also reproduces the ability of the core EMT transcriptional network to maintain distinct epithelial, hybrid E/M and mesenchymal states, as well as EMT driven by mitogens such as EGF on stiff ECM. We also reproduce the observed lack of stepwise MET, in that our model's dynamics does not pass through the hybrid E/M state during MET. We show that in the absence of strong autocrine signals such as TGFβ (not included in this version), cells cannot maintain their mesenchymal state in the absence of mitogens, on softer matrices, or at high cell density. In contrast, potent autocrine signaling can stabilize the mesenchymal state in all but very dense monolayers on soft ECM. This expanded model also reproduces the inhibitory effects of TGFβ on proliferation and anoikis resistance in mesenchymal cells, as well as its ability to trigger apoptosis on soft ECM vs. EMT on stiff matrices. The model offers several experimentally testable predictions related to the effect of neighbors on partial vs. full EMT, the tug of war between mitosis and the maintenance of migratory hybrid E/M states, as well as cell cycle defects in dynamic, heterogeneous populations of epithelial, hybrid E/M and mesenchymal cells.


Species
- CellDensity_High: levels 0-1
- CellDensity_Low: levels 0-1
- Stiff_ECM: levels 0-1
- ECM: levels 0-1
- GF: levels 0-1
- GF_High: levels 0-1
- RTK: levels 0-1
- Shc: levels 0-1
- Grb2: levels 0-1
- SOS: levels 0-1
- Ras: levels 0-1
- RAF: levels 0-1
- MEK: levels 0-1
- ERK: levels 0-1
- mTORC2: levels 0-1
- PI3K: levels 0-1
- PIP3: levels 0-1
- PDK1: levels 0-1
- AKT_B: levels 0-1
- p110_H: levels 0-1
- PI3K_H: levels 0-1
- AKT_H: levels 0-1
- FoxO3: levels 0-1
- PLCgamma: levels 0-1
- IP3: levels 0-1
- Ca2p: levels 0-1
- Nedd4L: levels 0-1
- FoxO1: levels 0-1
- p21_mRNA: levels 0-1
- TSC2: levels 0-1
- PRAS40: levels 0-1
- DAG: levels 0-1
- Rheb: levels 0-1
- mTORC1: levels 0-1
- S6K: levels 0-1
- h_4EBP1: levels 0-1
- eIF4E: levels 0-1
- GSK3: levels 0-1
- Integrin: levels 0-1
- ILK: levels 0-1
- FAK: levels 0-1
- Src: levels 0-1
- Nectin3: levels 0-1
- Necl5: levels 0-1
- SPRY2: levels 0-1
- J_Ecadherin: levels 0-1
- J_bcatenin: levels 0-1
- J_acatenin: levels 0-1
- FocalAdhesions: levels 0-1
- Stress_Fibers: levels 0-1
- YAP: levels 0-1
- TRIO: levels 0-1
- WT1: levels 0-1
- TAZ: levels 0-1
- Ecadherin_mRNA_H: levels 0-1
- ApicalBasal_Pol: levels 0-1
- Mst1_2: levels 0-1
- Lats1_2: levels 0-1
- AMOT: levels 0-1
- miR_29c: levels 0-1
- PTEN_c: levels 0-1
- Merlin: levels 0-1
- IQGAP1_LeadingE: levels 0-1
- Horizontal_Pol: levels 0-1
- Rac1: levels 0-1
- PAK1: levels 0-1
- Fast_Migration: levels 0-1
- IKKa: levels 0-1
- NfkB: levels 0-1
- c_Myb: levels 0-1
- MCRIP1: levels 0-1
- N_bcatenin: levels 0-1
- TGFb_ext: levels 0-1
- Self_Loop: levels 0-1
- TGF_bRII: levels 0-1
- TGF_bRI: levels 0-1
- SMAD2_3_4: levels 0-1
- HMGA2: levels 0-1
- ILK_Rictor: levels 0-1
- p15: levels 0-1
- DUSP4: levels 0-1
- Runx1: levels 0-1
- SNAI1: levels 0-1
- LEF1: levels 0-1
- SNAI2: levels 0-1
- Twist: levels 0-1
- miR_34: levels 0-1
- miR_200: levels 0-1
- ZEB1_H: levels 0-1
- ZEB1: levels 0-1
- N_bcatenin_H: levels 0-1
- Ecadherin_mRNA: levels 0-1
- b_catenin_TCF4: levels 0-1
- TGFb_secr: levels 0-1
- p21: levels 0-1
- pRB: levels 0-1
- p27Kip1: levels 0-1
- Myc: levels 0-1
- CyclinD1: levels 0-1
- E2F1: levels 0-1
- CyclinE: levels 0-1
- ORC: levels 0-1
- Cdc6: levels 0-1
- Cdt1: levels 0-1
- Pre_RC: levels 0-1
- geminin: levels 0-1
- CyclinA_mRNA: levels 0-1
- Emi1: levels 0-1
- FoxM1: levels 0-1
- Cdc25A: levels 0-1
- Wee1: levels 0-1
- Cdc25B: levels 0-1
- Plk1: levels 0-1
- CyclinA: levels 0-1
- Cdc25C: levels 0-1
- CyclinB: levels 0-1
- UbcH10: levels 0-1
- Cdk1: levels 0-1
- pAPC: levels 0-1
- Cdc20: levels 0-1
- Cdh1: levels 0-1
- Replication: levels 0-1
- ATR: levels 0-1
- CHK1: levels 0-1
- f4N_DNA: levels 0-1
- Mad2: levels 0-1
- U_Kinetochores: levels 0-1
- A_Kinetochores: levels 0-1
- Plk1_H: levels 0-1
- Ect2: levels 0-1
- Cytokinesis: levels 0-1
- Trail: levels 0-1
- DR4_5: levels 0-1
- Casp8: levels 0-1
- Casp2: levels 0-1
- MCL_1: levels 0-1
- BCLXL: levels 0-1
- BCL2: levels 0-1
- BAD: levels 0-1
- BIK: levels 0-1
- BIM: levels 0-1
- BID: levels 0-1
- BAK: levels 0-1
- BAX: levels 0-1
- Cyto_C: levels 0-1
- SMAC: levels 0-1
- IAPs: levels 0-1
- Casp9: levels 0-1
- Casp3: levels 0-1
- CAD: levels 0-1

Logical rules
- CellDensity_High: level 1 if CellDensity_High = 1; otherwise 0
   inputs: CellDensity_High (activates)
- CellDensity_Low: level 1 if CellDensity_High = 0 and CellDensity_Low = 1 or CellDensity_High = 1; otherwise 0
   inputs: CellDensity_High (activates), CellDensity_Low (activates)
- Stiff_ECM: level 1 if Stiff_ECM = 1; otherwise 0
   inputs: Stiff_ECM (activates)
- ECM: level 1 if Stiff_ECM = 0 and ECM = 1 or Stiff_ECM = 1; otherwise 0
   inputs: Stiff_ECM (activates), ECM (activates)
- GF: level 1 if GF = 0 and GF_High = 1 or GF = 1; otherwise 0
   inputs: GF (activates), GF_High (activates)
- GF_High: level 1 if GF_High = 1; otherwise 0
   inputs: GF_High (activates)
- RTK: level 1 if GF = 0 and GF_High = 1 and CAD = 0 or GF = 1 and CAD = 0; otherwise 0
   inputs: GF (activates), GF_High (activates), CAD (inhibits)
- Shc: level 1 if GF_High = 0 and FAK = 0 and Src = 1 and TGF_bRII = 1 and TGF_bRI = 1 or GF_High = 0 and FAK = 1 and TGF_bRII = 1 and TGF_bRI = 1 or GF_High = 1 and RTK = 0 and FAK = 0 and Src = 1 and TGF_bRII = 1 and TGF_bRI = 1 or GF_High = 1 and RTK = 0 and FAK = 1 and TGF_bRII = 1 and TGF_bRI = 1 or GF_High = 1 and RTK = 1 and FAK = 0 and Src = 1 or GF_High = 1 and RTK = 1 and FAK = 1; otherwise 0
   inputs: GF_High (activates), RTK (activates), FAK (activates), Src (activates), TGF_bRII (activates), TGF_bRI (activates)
- Grb2: level 1 if RTK = 0 and Shc = 1 and TGF_bRII = 1 and TGF_bRI = 1 or RTK = 1 and Shc = 1; otherwise 0
   inputs: RTK (activates), Shc (activates), TGF_bRII (activates), TGF_bRI (activates)
- SOS: level 1 if Grb2 = 1; otherwise 0
   inputs: Grb2 (activates)
- Ras: level 1 if Grb2 = 1 and SOS = 1 and Src = 1 and Merlin = 0 or Grb2 = 1 and SOS = 1 and Src = 1 and Merlin = 1 and IQGAP1_LeadingE = 0 and N_bcatenin_H = 1 or Grb2 = 1 and SOS = 1 and Src = 1 and Merlin = 1 and IQGAP1_LeadingE = 1; otherwise 0
   inputs: Grb2 (activates), SOS (activates), Src (activates), Merlin (inhibits), IQGAP1_LeadingE (activates), N_bcatenin_H (activates)
- RAF: level 1 if Ras = 1 and SPRY2 = 0 and Casp3 = 0; otherwise 0
   inputs: Ras (activates), SPRY2 (inhibits), Casp3 (inhibits)
- MEK: level 1 if RAF = 1; otherwise 0
   inputs: RAF (activates)
- ERK: level 1 if MEK = 1 and FocalAdhesions = 0 and DUSP4 = 0 and BIK = 0 or MEK = 1 and FocalAdhesions = 0 and DUSP4 = 1 and N_bcatenin_H = 1 and BIK = 0 or MEK = 1 and FocalAdhesions = 1 and BIK = 0; otherwise 0
   inputs: MEK (activates), FocalAdhesions (activates), DUSP4 (inhibits), N_bcatenin_H (activates), BIK (inhibits)
- mTORC2: level 1 if PIP3 = 0 and S6K = 0 or PIP3 = 1; otherwise 0
   inputs: PIP3 (activates), S6K (inhibits)
- PI3K: level 1 if RTK = 0 and Ras = 0 and TGF_bRII = 1 and TGF_bRI = 1 or RTK = 0 and Ras = 1 and FAK = 0 and Src = 0 and TGF_bRII = 1 and TGF_bRI = 1 or RTK = 0 and Ras = 1 and FAK = 0 and Src = 1 or RTK = 0 and Ras = 1 and FAK = 1 or RTK = 1 and FAK = 0 and Src = 0 and TGF_bRII = 1 and TGF_bRI = 1 or RTK = 1 and FAK = 0 and Src = 1 or RTK = 1 and FAK = 1; otherwise 0
   inputs: RTK (activates), Ras (activates), FAK (activates), Src (activates), TGF_bRII (activates), TGF_bRI (activates)
- PIP3: level 1 if PI3K = 0 and PI3K_H = 1 or PI3K = 1; otherwise 0
   inputs: PI3K (activates), PI3K_H (activates)
- PDK1: level 1 if PI3K = 1 and PIP3 = 1; otherwise 0
   inputs: PI3K (activates), PIP3 (activates)
- AKT_B: level 1 if mTORC2 = 0 and PIP3 = 1 and PDK1 = 1 and Casp3 = 0 or mTORC2 = 1 and PIP3 = 1 and Casp3 = 0; otherwise 0
   inputs: mTORC2 (activates), PIP3 (activates), PDK1 (activates), Casp3 (inhibits)
- p110_H: level 1 if p110_H = 0 and FoxO3 = 1 and Nedd4L = 0 and YAP = 1 or p110_H = 1 and FoxO3 = 0 and Nedd4L = 0 and YAP = 1 or p110_H = 1 and FoxO3 = 1 and YAP = 1; otherwise 0
   inputs: p110_H (activates), FoxO3 (activates), Nedd4L (inhibits), YAP (activates)
- PI3K_H: level 1 if RTK = 0 and Ras = 1 and PI3K = 1 and p110_H = 1 and PTEN_c = 0 and TGF_bRII = 1 and TGF_bRI = 1 or RTK = 1 and Ras = 1 and PI3K = 1 and p110_H = 1 and PTEN_c = 0; otherwise 0
   inputs: RTK (activates), Ras (activates), PI3K (activates), p110_H (activates), PTEN_c (inhibits), TGF_bRII (activates), TGF_bRI (activates)
- AKT_H: level 1 if Ras = 0 and mTORC2 = 0 and PI3K = 0 and PIP3 = 1 and PDK1 = 1 and AKT_B = 1 and p110_H = 1 and PI3K_H = 1 and PAK1 = 1 and ILK_Rictor = 1 or Ras = 0 and mTORC2 = 0 and PI3K = 1 and PIP3 = 1 and PDK1 = 1 and AKT_B = 1 and p110_H = 1 and PAK1 = 1 and ILK_Rictor = 1 or Ras = 0 and mTORC2 = 1 and PI3K = 0 and PIP3 = 1 and PDK1 = 1 and AKT_B = 1 and p110_H = 1 and PI3K_H = 1 and PAK1 = 1 or Ras = 0 and mTORC2 = 1 and PI3K = 1 and PIP3 = 1 and PDK1 = 1 and AKT_B = 1 and p110_H = 1 and PI3K_H = 0 and PAK1 = 1 and ILK_Rictor = 1 or Ras = 0 and mTORC2 = 1 and PI3K = 1 and PIP3 = 1 and PDK1 = 1 and AKT_B = 1 and p110_H = 1 and PI3K_H = 1 and PAK1 = 1 or Ras = 1 and mTORC2 = 0 and PI3K = 0 and PIP3 = 1 and PDK1 = 1 and AKT_B = 1 and p110_H = 1 and PI3K_H = 1 and ILK_Rictor = 1 or Ras = 1 and mTORC2 = 0 and PI3K = 1 and PIP3 = 1 and PDK1 = 1 and AKT_B = 1 and p110_H = 1 and ILK_Rictor = 1 or Ras = 1 and mTORC2 = 1 and PI3K = 0 and PIP3 = 1 and PDK1 = 1 and AKT_B = 1 and p110_H = 1 and PI3K_H = 1 or Ras = 1 and mTORC2 = 1 and PI3K = 1 and PIP3 = 1 and PDK1 = 1 and AKT_B = 1 and p110_H = 1 and PI3K_H = 0 and ILK_Rictor = 1 or Ras = 1 and mTORC2 = 1 and PI3K = 1 and PIP3 = 1 and PDK1 = 1 and AKT_B = 1 and p110_H = 1 and PI3K_H = 1; otherwise 0
   inputs: Ras (activates), mTORC2 (activates), PI3K (activates), PIP3 (activates), PDK1 (activates), AKT_B (activates), p110_H (activates), PI3K_H (activates), PAK1 (activates), ILK_Rictor (activates)
- FoxO3: level 1 if ERK = 0 and AKT_B = 0 and AKT_H = 0 or ERK = 0 and AKT_B = 0 and AKT_H = 1 and Plk1 = 0 and Plk1_H = 0 or ERK = 0 and AKT_B = 1 and AKT_H = 0 or ERK = 1 and AKT_H = 0 and Plk1 = 0 or ERK = 1 and AKT_H = 0 and Plk1 = 1 and Plk1_H = 0; otherwise 0
   inputs: ERK (inhibits), AKT_B (inhibits), AKT_H (inhibits), Plk1 (inhibits), Plk1_H (inhibits)
- PLCgamma: level 1 if GF_High = 1 and RTK = 1 and Grb2 = 1 and PIP3 = 1 and p110_H = 1 and PI3K_H = 1; otherwise 0
   inputs: GF_High (activates), RTK (activates), Grb2 (activates), PIP3 (activates), p110_H (activates), PI3K_H (activates)
- IP3: level 1 if PLCgamma = 1; otherwise 0
   inputs: PLCgamma (activates)
- Ca2p: level 1 if IP3 = 1; otherwise 0
   inputs: IP3 (activates)
- Nedd4L: level 1 if IP3 = 1 and Ca2p = 1; otherwise 0
   inputs: IP3 (activates), Ca2p (activates)
- FoxO1: level 1 if AKT_H = 0 and Plk1 = 0; otherwise 0
   inputs: AKT_H (inhibits), Plk1 (inhibits)
- p21_mRNA: level 1 if FoxO3 = 0 and FoxO1 = 1 and SMAD2_3_4 = 0 and ZEB1_H = 0 and Myc = 0 or FoxO3 = 0 and FoxO1 = 1 and SMAD2_3_4 = 1 and ZEB1_H = 0 or FoxO3 = 1 and FoxO1 = 0 and SMAD2_3_4 = 0 and ZEB1_H = 0 and Myc = 0 or FoxO3 = 1 and FoxO1 = 0 and SMAD2_3_4 = 1 and ZEB1_H = 0 or FoxO3 = 1 and FoxO1 = 1 and ZEB1_H = 0; otherwise 0
   inputs: FoxO3 (activates), FoxO1 (activates), SMAD2_3_4 (activates), ZEB1_H (inhibits), Myc (inhibits)
- TSC2: level 1 if ERK = 0 and AKT_B = 0 or ERK = 0 and AKT_B = 1 and AKT_H = 0 or ERK = 1 and AKT_H = 0; otherwise 0
   inputs: ERK (inhibits), AKT_B (inhibits), AKT_H (inhibits)
- PRAS40: level 1 if AKT_B = 0 and AKT_H = 0 or AKT_B = 1 and AKT_H = 0 and mTORC1 = 0; otherwise 0
   inputs: AKT_B (inhibits), AKT_H (inhibits), mTORC1 (inhibits)
- DAG: level 1 if PLCgamma = 1; otherwise 0
   inputs: PLCgamma (activates)
- Rheb: level 1 if TSC2 = 0 and DAG = 1; otherwise 0
   inputs: TSC2 (inhibits), DAG (activates)
- mTORC1: level 1 if PRAS40 = 0 and Rheb = 0 and GSK3 = 0 and E2F1 = 1 and Casp3 = 0 or PRAS40 = 0 and Rheb = 0 and GSK3 = 1 and E2F1 = 0 and CyclinB = 1 and Cdk1 = 1 and Casp3 = 0 or PRAS40 = 0 and Rheb = 0 and GSK3 = 1 and E2F1 = 1 and Casp3 = 0 or PRAS40 = 0 and Rheb = 1 and GSK3 = 0 and Merlin = 0 and Casp3 = 0 or PRAS40 = 0 and Rheb = 1 and GSK3 = 0 and Merlin = 1 and E2F1 = 1 and Casp3 = 0 or PRAS40 = 0 and Rheb = 1 and GSK3 = 1 and Merlin = 0 and Casp3 = 0 or PRAS40 = 0 and Rheb = 1 and GSK3 = 1 and Merlin = 1 and E2F1 = 0 and CyclinB = 1 and Cdk1 = 1 and Casp3 = 0 or PRAS40 = 0 and Rheb = 1 and GSK3 = 1 and Merlin = 1 and E2F1 = 1 and Casp3 = 0 or PRAS40 = 1 and GSK3 = 0 and E2F1 = 1 and Casp3 = 0 or PRAS40 = 1 and GSK3 = 1 and E2F1 = 0 and CyclinB = 1 and Cdk1 = 1 and Casp3 = 0 or PRAS40 = 1 and GSK3 = 1 and E2F1 = 1 and Casp3 = 0; otherwise 0
   inputs: PRAS40 (inhibits), Rheb (activates), GSK3 (activates), Merlin (inhibits), E2F1 (activates), CyclinB (activates), Cdk1 (activates), Casp3 (inhibits)
- S6K: level 1 if mTORC1 = 1 and Casp3 = 0; otherwise 0
   inputs: mTORC1 (activates), Casp3 (inhibits)
- h_4EBP1: level 1 if mTORC1 = 0 or mTORC1 = 1 and SMAD2_3_4 = 1; otherwise 0
   inputs: mTORC1 (inhibits), SMAD2_3_4 (activates)
- eIF4E: level 1 if h_4EBP1 = 0 and Casp3 = 0; otherwise 0
   inputs: h_4EBP1 (inhibits), Casp3 (inhibits)
- GSK3: level 1 if ERK = 0 and AKT_H = 0 or ERK = 1 and AKT_H = 0 and S6K = 0; otherwise 0
   inputs: ERK (inhibits), AKT_H (inhibits), S6K (inhibits)
- Integrin: level 1 if ECM = 1; otherwise 0
   inputs: ECM (activates)
- ILK: level 1 if Integrin = 1; otherwise 0
   inputs: Integrin (activates)
- FAK: level 1 if Integrin = 1 and CyclinB = 0 and Casp3 = 0 or Integrin = 1 and CyclinB = 1 and Cdk1 = 0 and Casp3 = 0; otherwise 0
   inputs: Integrin (activates), CyclinB (inhibits), Cdk1 (inhibits), Casp3 (inhibits)
- Src: level 1 if RTK = 0 and Integrin = 0 and TGF_bRII = 0 and CyclinB = 1 and Cdk1 = 1 or RTK = 0 and Integrin = 0 and TGF_bRII = 1 and TGF_bRI = 0 and CyclinB = 1 and Cdk1 = 1 or RTK = 0 and Integrin = 0 and TGF_bRII = 1 and TGF_bRI = 1 or RTK = 0 and Integrin = 1 and FAK = 0 and TGF_bRII = 0 and CyclinB = 1 and Cdk1 = 1 or RTK = 0 and Integrin = 1 and FAK = 0 and TGF_bRII = 1 and TGF_bRI = 0 and CyclinB = 1 and Cdk1 = 1 or RTK = 0 and Integrin = 1 and FAK = 0 and TGF_bRII = 1 and TGF_bRI = 1 or RTK = 0 and Integrin = 1 and FAK = 1 or RTK = 1 and Integrin = 0 and TGF_bRII = 0 and CyclinB = 1 and Cdk1 = 1 or RTK = 1 and Integrin = 0 and TGF_bRII = 1 and TGF_bRI = 0 and CyclinB = 1 and Cdk1 = 1 or RTK = 1 and Integrin = 0 and TGF_bRII = 1 and TGF_bRI = 1 or RTK = 1 and Integrin = 1; otherwise 0
   inputs: RTK (activates), Integrin (activates), FAK (activates), TGF_bRII (activates), TGF_bRI (activates), CyclinB (activates), Cdk1 (activates)
- Nectin3: level 1 if CellDensity_High = 0 and CellDensity_Low = 1 or CellDensity_High = 1; otherwise 0
   inputs: CellDensity_High (activates), CellDensity_Low (activates)
- Necl5: level 1 if CellDensity_High = 0 or CellDensity_High = 1 and Nectin3 = 0 or CellDensity_High = 1 and Nectin3 = 1 and FocalAdhesions = 1; otherwise 0
   inputs: CellDensity_High (inhibits), Nectin3 (inhibits), FocalAdhesions (activates)
- SPRY2: level 1 if RTK = 1 and Src = 1 and Necl5 = 0; otherwise 0
   inputs: RTK (activates), Src (activates), Necl5 (inhibits)
- J_Ecadherin: level 1 if Nectin3 = 1 and Ecadherin_mRNA_H = 0 and Ecadherin_mRNA = 1 and Casp3 = 0 or Nectin3 = 1 and Ecadherin_mRNA_H = 1 and Casp3 = 0; otherwise 0
   inputs: Nectin3 (activates), Ecadherin_mRNA_H (activates), Ecadherin_mRNA (activates), Casp3 (inhibits)
- J_bcatenin: level 1 if J_Ecadherin = 1 and Casp3 = 0; otherwise 0
   inputs: J_Ecadherin (activates), Casp3 (inhibits)
- J_acatenin: level 1 if J_bcatenin = 1; otherwise 0
   inputs: J_bcatenin (activates)
- FocalAdhesions: level 1 if Stiff_ECM = 0 and ECM = 1 and Integrin = 1 and FAK = 1 and YAP = 1 and IQGAP1_LeadingE = 1 and Rac1 = 1 or Stiff_ECM = 1 and ECM = 1 and Integrin = 1 and FAK = 1; otherwise 0
   inputs: Stiff_ECM (activates), ECM (activates), Integrin (activates), FAK (activates), YAP (activates), IQGAP1_LeadingE (activates), Rac1 (activates)
- Stress_Fibers: level 1 if CellDensity_High = 0 and Stiff_ECM = 1 and FocalAdhesions = 1; otherwise 0
   inputs: CellDensity_High (inhibits), Stiff_ECM (activates), FocalAdhesions (activates)
- YAP: level 1 if J_acatenin = 0 and FocalAdhesions = 1 and Stress_Fibers = 1 or J_acatenin = 1 and FocalAdhesions = 1 and Stress_Fibers = 1 and ApicalBasal_Pol = 0 or J_acatenin = 1 and FocalAdhesions = 1 and Stress_Fibers = 1 and ApicalBasal_Pol = 1 and Lats1_2 = 0 or J_acatenin = 1 and FocalAdhesions = 1 and Stress_Fibers = 1 and ApicalBasal_Pol = 1 and Lats1_2 = 1 and AMOT = 0 or J_acatenin = 1 and FocalAdhesions = 1 and Stress_Fibers = 1 and ApicalBasal_Pol = 1 and Lats1_2 = 1 and AMOT = 1 and Merlin = 0; otherwise 0
   inputs: J_acatenin (inhibits), FocalAdhesions (activates), Stress_Fibers (activates), ApicalBasal_Pol (inhibits), Lats1_2 (inhibits), AMOT (inhibits), Merlin (inhibits)
- TRIO: level 1 if YAP = 1; otherwise 0
   inputs: YAP (activates)
- WT1: level 1 if YAP = 1; otherwise 0
   inputs: YAP (activates)
- TAZ: level 1 if J_acatenin = 0 and Stress_Fibers = 1 or J_acatenin = 1 and Stress_Fibers = 1 and ApicalBasal_Pol = 0 or J_acatenin = 1 and Stress_Fibers = 1 and ApicalBasal_Pol = 1 and Lats1_2 = 0 or J_acatenin = 1 and Stress_Fibers = 1 and ApicalBasal_Pol = 1 and Lats1_2 = 1 and AMOT = 0 or J_acatenin = 1 and Stress_Fibers = 1 and ApicalBasal_Pol = 1 and Lats1_2 = 1 and AMOT = 1 and Merlin = 0; otherwise 0
   inputs: J_acatenin (inhibits), Stress_Fibers (activates), ApicalBasal_Pol (inhibits), Lats1_2 (inhibits), AMOT (inhibits), Merlin (inhibits)
- Ecadherin_mRNA_H: level 1 if YAP = 0 and Ecadherin_mRNA = 1 or YAP = 1 and WT1 = 0 and Ecadherin_mRNA = 1; otherwise 0
   inputs: YAP (inhibits), WT1 (inhibits), Ecadherin_mRNA (activates)
- ApicalBasal_Pol: level 1 if CellDensity_High = 1 and ECM = 1 and Nectin3 = 1 and J_Ecadherin = 1 and J_bcatenin = 1 and J_acatenin = 1 and Ecadherin_mRNA_H = 0 and Horizontal_Pol = 0 or CellDensity_High = 1 and ECM = 1 and Nectin3 = 1 and J_Ecadherin = 1 and J_bcatenin = 1 and J_acatenin = 1 and Ecadherin_mRNA_H = 1; otherwise 0
   inputs: CellDensity_High (activates), ECM (activates), Nectin3 (activates), J_Ecadherin (activates), J_bcatenin (activates), J_acatenin (activates), Ecadherin_mRNA_H (activates), Horizontal_Pol (inhibits)
- Mst1_2: level 1 if ApicalBasal_Pol = 1; otherwise 0
   inputs: ApicalBasal_Pol (activates)
- Lats1_2: level 1 if Mst1_2 = 1 and Merlin = 1; otherwise 0
   inputs: Mst1_2 (activates), Merlin (activates)
- AMOT: level 1 if Lats1_2 = 1 and Merlin = 1; otherwise 0
   inputs: Lats1_2 (activates), Merlin (activates)
- miR_29c: level 1 if YAP = 1; otherwise 0
   inputs: YAP (activates)
- PTEN_c: level 1 if ERK = 0 and S6K = 0 and GSK3 = 0 and miR_29c = 0 or ERK = 0 and S6K = 1 and miR_29c = 0 or ERK = 1 and S6K = 1 and GSK3 = 0 and miR_29c = 0; otherwise 0
   inputs: ERK (inhibits), S6K (activates), GSK3 (inhibits), miR_29c (inhibits)
- Merlin: level 1 if AKT_H = 0 and ILK = 0 and J_bcatenin = 1 and J_acatenin = 1 or AKT_H = 0 and ILK = 1 and J_bcatenin = 1 and J_acatenin = 1 and PAK1 = 0; otherwise 0
   inputs: AKT_H (inhibits), ILK (inhibits), J_bcatenin (activates), J_acatenin (activates), PAK1 (inhibits)
- IQGAP1_LeadingE: level 1 if CellDensity_High = 0 and Grb2 = 0 and FocalAdhesions = 1 and Horizontal_Pol = 0 and Rac1 = 1 or CellDensity_High = 0 and Grb2 = 0 and FocalAdhesions = 1 and Horizontal_Pol = 1 or CellDensity_High = 0 and Grb2 = 1 and FocalAdhesions = 1; otherwise 0
   inputs: CellDensity_High (inhibits), Grb2 (activates), FocalAdhesions (activates), Horizontal_Pol (activates), Rac1 (activates)
- Horizontal_Pol: level 1 if ECM = 1 and FAK = 1 and FocalAdhesions = 1 and TAZ = 1 and ApicalBasal_Pol = 0 and IQGAP1_LeadingE = 1; otherwise 0
   inputs: ECM (activates), FAK (activates), FocalAdhesions (activates), TAZ (activates), ApicalBasal_Pol (inhibits), IQGAP1_LeadingE (activates)
- Rac1: level 1 if Stiff_ECM = 0 and Nectin3 = 0 and Necl5 = 1 and FocalAdhesions = 1 and TRIO = 1 and Horizontal_Pol = 1 and miR_34 = 0 and Casp3 = 0 or Stiff_ECM = 0 and Nectin3 = 0 and Necl5 = 1 and FocalAdhesions = 1 and TRIO = 1 and Horizontal_Pol = 1 and miR_34 = 1 and miR_200 = 0 and Casp3 = 0 or Stiff_ECM = 0 and Nectin3 = 1 and Necl5 = 1 and J_Ecadherin = 0 and FocalAdhesions = 1 and TRIO = 1 and Horizontal_Pol = 1 and miR_34 = 0 and Casp3 = 0 or Stiff_ECM = 0 and Nectin3 = 1 and Necl5 = 1 and J_Ecadherin = 0 and FocalAdhesions = 1 and TRIO = 1 and Horizontal_Pol = 1 and miR_34 = 1 and miR_200 = 0 and Casp3 = 0 or Stiff_ECM = 0 and Nectin3 = 1 and Necl5 = 1 and J_Ecadherin = 1 and FocalAdhesions = 1 and TRIO = 1 and Merlin = 0 and Horizontal_Pol = 1 and miR_34 = 0 and Casp3 = 0 or Stiff_ECM = 0 and Nectin3 = 1 and Necl5 = 1 and J_Ecadherin = 1 and FocalAdhesions = 1 and TRIO = 1 and Merlin = 0 and Horizontal_Pol = 1 and miR_34 = 1 and miR_200 = 0 and Casp3 = 0 or Stiff_ECM = 1 and Necl5 = 1 and FocalAdhesions = 1 and TRIO = 1 and Horizontal_Pol = 1 and Casp3 = 0; otherwise 0
   inputs: Stiff_ECM (activates), Nectin3 (inhibits), Necl5 (activates), J_Ecadherin (inhibits), FocalAdhesions (activates), TRIO (activates), Merlin (inhibits), Horizontal_Pol (activates), miR_34 (inhibits), miR_200 (inhibits), Casp3 (inhibits)
- PAK1: level 1 if Rac1 = 1; otherwise 0
   inputs: Rac1 (activates)
- Fast_Migration: level 1 if FocalAdhesions = 1 and Stress_Fibers = 1 and Horizontal_Pol = 1 and PAK1 = 1; otherwise 0
   inputs: FocalAdhesions (activates), Stress_Fibers (activates), Horizontal_Pol (activates), PAK1 (activates)
- IKKa: level 1 if AKT_H = 1; otherwise 0
   inputs: AKT_H (activates)
- NfkB: level 1 if PAK1 = 0 and IKKa = 1 or PAK1 = 1; otherwise 0
   inputs: PAK1 (activates), IKKa (activates)
- c_Myb: level 1 if NfkB = 0 and E2F1 = 1 or NfkB = 1; otherwise 0
   inputs: NfkB (activates), E2F1 (activates)
- MCRIP1: level 1 if ERK = 0; otherwise 0
   inputs: ERK (inhibits)
- N_bcatenin: level 1 if GSK3 = 0 and Casp3 = 0 or GSK3 = 1 and ApicalBasal_Pol = 0 and Casp3 = 0; otherwise 0
   inputs: GSK3 (inhibits), ApicalBasal_Pol (inhibits), Casp3 (inhibits)
- TGFb_ext: level 1 if TGFb_ext = 1; otherwise 0
   inputs: TGFb_ext (activates)
- Self_Loop: level 1 if Self_Loop = 1; otherwise 0
   inputs: Self_Loop (activates)
- TGF_bRII: level 1 if CellDensity_Low = 0 and TGFb_ext = 0 and Self_Loop = 1 and TGFb_secr = 1 or CellDensity_Low = 0 and TGFb_ext = 1 or CellDensity_Low = 1 and TGFb_ext = 0 and TGFb_secr = 1 or CellDensity_Low = 1 and TGFb_ext = 1; otherwise 0
   inputs: CellDensity_Low (activates), TGFb_ext (activates), Self_Loop (activates), TGFb_secr (activates)
- TGF_bRI: level 1 if CellDensity_Low = 0 and TGFb_ext = 0 and Self_Loop = 1 and TGF_bRII = 1 and TGFb_secr = 1 or CellDensity_Low = 0 and TGFb_ext = 1 and TGF_bRII = 1 or CellDensity_Low = 1 and TGFb_ext = 0 and TGF_bRII = 1 and TGFb_secr = 1 or CellDensity_Low = 1 and TGFb_ext = 1 and TGF_bRII = 1; otherwise 0
   inputs: CellDensity_Low (activates), TGFb_ext (activates), Self_Loop (activates), TGF_bRII (activates), TGFb_secr (activates)